SH3GL1: pathway-derived functional interactions
Reactome functional interaction network. Organism: Homo sapiens.

- SH3GL1 is functionally linked, without direction, to [same complex, shared input] FYN, PTK2, SRC, YES1.